A drug

[Properties]
- Formula: C25H31F2N5O2
- Exact mass: 471.2446
- Mol weight: 471.54

[Efficacy]
- Antidiabetic

[Targets]
- GPR119

[Pathways of the targets]
- cAMP signaling pathway (hsa04024)
- Insulin secretion (hsa04911)

This drug is Vanoglipel (USAN).
KEGG drug D13209

[Classification]
- Target-based classification of drugs > G Protein-coupled receptors > Rhodopsin family > Oleoylethanolamide > GPR119

[Comment]
- Treatment of metabolic dysfunction-associated steatohepatitis and Type 2 diabetes

[Cross-references]
- CAS: 1914136-10-9
- PubChem: 522705659
